Caption: Schematic illustration of the (a) synthesis pathway and (b) LDH formation via hollow etching method for H‐NiFe‐LDH and S‐NiFe‐LDH
Paper: Fe2+‐ Induced Activation of Single and Dual Metal Site—Lattice Oxygen Mechanism in Fe Rich NiFe‐LDHs for Oxygen Evolution Reaction. Nithinraj Panangattu Dharmarajan, et al. Adv Sci (Weinh). 2026 May;13(30). PMC13248766, F1
Pathway figure: Fe2+‐ Induced Activation of Single and Dual Metal Site—Lattice Oxygen Mechanism in Fe Rich NiFe‐LDHs for Oxygen Evolution Reaction
